gyrophoric acid
Homo sapiens, Comparative Toxicogenomics Database, MeSH C120727

Gyrophoric acid results in decreased expression of protein:
- BAX, BCL2, BCL2L1, TP53 (PMID 22285236)

Gyrophoric acid results in increased expression of protein:
- BAX (PMID 22285236)

Gyrophoric acid results in increased activity of protein:
- CASP3 (PMID 22285236)
